Caption: Synthesis of conformationally restricted nicotine analogue 20 developed in 2000 by Sarkar and co-workers []. The catalytic species involved in the synthetic pathway are indicated in blue.
Paper: Synthetic Methods for the Preparation of Conformationally Restricted Analogues of Nicotine. Biswajit Panda, et al. Molecules. 2021 Dec;26(24):7544. PMC8706964, SF20
Pathway figure: Synthetic Methods for the Preparation of Conformationally Restricted Analogues of Nicotine
